SMG1P2 (Homo sapiens): relations recorded in Comparative Toxicogenomics Database

SMG1P2 is affected by acrylamide [PMID 32763439]; sodium arsenite [PMID 34032870]; tunicamycin [PMID 29453283].